Reduced, Gonadotropin releasing hormone, hypothalamus
Key event 689, AOP-Wiki

Level of organisation: Tissue
Organ: hypothalamus
Component: object Gonadotropin Releasing Hormone (D007987), action decreased
Upstream events: Reduced, Prostaglandin E2 concentration, hypothalamus
Downstream events: Reduced, Luteinizing hormone (LH), plasma

Part of:
- Cyclooxygenase inhibition leading to reproductive dysfunction via interference with meiotic prophase I /metaphase I transition (AOP 102, as key event)
- Cyclooxygenase inhibition leading to reproductive dysfunction via interference with spindle assembly checkpoint (AOP 103, as key event)